Reaction: Desmosterol + S-Adenosyl-L-methionine <=> 24-Methylenecholesterol + S-Adenosyl-L-homocysteine
KEGG reaction R03725

## Equation
Desmosterol + S-Adenosyl-L-methionine <=> 24-Methylenecholesterol + S-Adenosyl-L-homocysteine

## Compounds
  S-Adenosyl-L-methionine (C00019, C15H22N6O5S)
  S-Adenosyl-L-homocysteine (C00021, C14H20N6O5S)
  Desmosterol (C01802, C27H44O)
  24-Methylenecholesterol (C15781, C28H46O)

## Substrate-product pairs
  S-Adenosyl-L-methionine / S-Adenosyl-L-homocysteine (RC00003)
  Desmosterol / 24-Methylenecholesterol (RC01154)
